MNXR196750: 2-hydroxyeriodictyol tautomerase

Reaction: 2-(3,4-dihydroxyphenyl)-2,5,7-trihydroxy-2,3-dihydro-4H-chromen-4-one (MNXM114443) = 1-(3,4-dihydroxyphenyl)-3-(2,4,6-trihydroxyphenyl)propane-1,3-dione (MNXM1364778) + H(+) (MNXM1)
Mass and charge balanced.
Compounds:
- 2-(3,4-dihydroxyphenyl)-2,5,7-trihydroxy-2,3-dihydro-4H-chromen-4-one (MNXM114443; chebi:142228), C15H12O7, charge 0, SMILES O=C1CC(O)(C2=CC(O)=C(O)C=C2)OC2=C1C(O)=CC(O)=C2
- 1-(3,4-dihydroxyphenyl)-3-(2,4,6-trihydroxyphenyl)propane-1,3-dione (MNXM1364778; seedM:cpd34027), C15H11O7, charge -1, SMILES O=C(C=C([O-])C1=CC=C(O)C(O)=C1)C1=C(O)C=C(O)C=C1O
- H(+) (MNXM1; mnx:PROTON), H, charge 1, SMILES [H+]

The same reaction in each source database:
- ModelSEED rxn44798 (2-hydroxyeriodictyol tautomerase): 2-hydroxyeriodictyol = 1-(3,4-dihydroxyphenyl)-3-(2,4,6-trihydroxyphenyl)propane-1,3-dione
